Organisms with evidence: Amycolatopsis mediterranei
Source: MetaCyc
The source copy stores no step order; order and directions below are inferred from shared metabolites.

Steps:
1. kanosamine + ATP => H+ + D-kanosamine 6-phosphate + ADP (EC 2.7.1.179)
   enzyme: kanosamine 6-kinase [Amycolatopsis mediterranei], encoded by rifN (O52554); cofactors: Ni2+, Mn2+, Co2+, Mg2+; inhibited by Fe2+, Zn2+, Cu2+
2. D-kanosamine 6-phosphate => 3-amino-3-deoxy-D-fructose 6-phosphate (spontaneous)
3. aldehydo-D-ribose 5-phosphate + 3-amino-3-deoxy-D-fructose 6-phosphate => D-sedoheptulose 7-phosphate + 1-deoxy-1-imino-D-erythrose 4-phosphate (EC 2.2.1.-)
   enzyme: 1-deoxy-1-imino-D-erythrose 4-phosphate synthase, gene not recorded
4. 1-deoxy-1-imino-D-erythrose 4-phosphate + phosphoenolpyruvate + H2O => 4-amino-3,4-dideoxy-D-arabino-heptulosonate 7-phosphate + phosphate (EC 2.5.1.-)
   enzyme: 3,4-dideosy-4-amino-D-arabino-heptulosonate 7-phosphate synthase [Amycolatopsis mediterranei], encoded by rifH (O52550)
5. 4-amino-3,4-dideoxy-D-arabino-heptulosonate 7-phosphate => 5-deoxy-5-amino-3-dehydroquinate + phosphate (EC 4.2.1.M26)
   enzyme: aminodehydroquinate synthase [Amycolatopsis mediterranei], encoded by rifG (RAM_03190)
6. 5-deoxy-5-amino-3-dehydroquinate => 5-amino-5-deoxy-3-dehydroshikimate + H2O (EC 4.2.1.M25)
   enzyme: 5-deoxy-5-amino-3-dehydroquinate dehydratase [Amycolatopsis mediterranei], encoded by rifJ (Q7BUF8)
7. 5-amino-5-deoxy-3-dehydroshikimate => H+ + 3-amino-5-hydroxybenzoate + H2O (EC 4.2.1.144)
   enzyme: 3-amino-5-hydroxybenzoate synthase [Amycolatopsis mediterranei], encoded by rifK (RAM_03205); cofactors: pyridoxal 5'-phosphate

Genes (5): rifN, rifH, rifG, rifJ, rifK

Pathway name: 3-amino-5-hydroxybenzoate biosynthesis

Identifier: PWY-5979
Synonyms: aminoshikimate pathway
Pathway class: Antibiotic Biosynthesis
Part of: superpathway of rifamycin B biosynthesis
Expected taxonomic range: Actinobacteria
